Pathway figure: Some of the known pathways linking DDR to autophagy
Paper: DNA Damage Response and Autophagy: A Meaningful Partnership. Aristides G. Eliopoulos, et al. Front Genet. 2016;7:204. PMC5116470, F1
Possible Homo sapiens genes, matched automatically to the figure's text: ATM, PTEN, TSC2, DEPTOR, MTOR, ULK1, ATG13

Caption: Schematic representation of some of the known pathways linking DDR to autophagy. In response to DNA damage, ATM is autophosphorylated within a MRN multiprotein complex that binds DSBs. Activated ATM initiates a pathway that results in activation of AMPK and its target TSC2 which functions as inhibitor of TORC1. As ULK1-dependent autophagosome formation is negatively regulated by TORC1, this ATM pathway induces autophagy. In addition, ATM directly phosphorylates and stabilizes p53 which transcriptionally regulates various regulators of the autophagic pathway including AMPK, DAPK and PTEN. Sestrins, which are regulated by p53, influence TORC1 activity in an AMPK-dependent and AMPK-independent manner, the latter through a GATOR2-GATOR1-RAGB/A signaling pathway (see text for details). The ATM-mediated phosphorylation and activation of the RNA polymerase II-binding protein Che-1, leads to increased transcription of two mTOR inhibitors, Redd1 and Deptor. ATM contributes to the activation of a NEMO-dependent TAK1-ATM-NEMO-NFκB pathway that transcriptionally modulates Beclin-1. TAK1 may also mediate activation of JNK which in turn phosphorylates Beclin-1 and releases it from the inhibitory effect of BCL-2 or BCL-XL. DNA damage also blocks transcription of the JNK phosphatase MKP-1, releasing its inhibitory effect over JNK which in turn induces autophagy. PARP1 activation in response to DNA damage leads to reduction in both NAD+ and ATP pools, with the latter causing activation of AMPK and induction of autophagy. The DDR-autophagy axis has major implications for DNA damage repair, senescence, cell survival versus death, cytokine secretion and modulation of the immune response (see text for details). Black arrows (↑) and perpendicular lines (⊥) denote activation and suppression, respectively. Red arrows denote transcriptional regulation.
